One subsystem of OptFlux repository model iAK692, a genome-scale metabolic model of an organism that the file does not name: 2 reactions.

1. Nitrate transport via diffusion (extracellular to periplasm)
   NO3- [cytosol] <=> NO3 [extra_organism]

Boundary reactions, extra_organism, enters the system: NO3.

Subsystem: Nitrate exchange